Relations of Homo sapiens DCXR in Comparative Toxicogenomics Database, through Pathway Commons
This database curates links between chemicals and genes. Its gene-to-gene pairs are inferred by rule, often only because both genes are linked to the same chemical, so the cited papers may not show a direct effect.

DCXR catalyses a step that precedes the step catalysed by CBLIF [PMID 11750760, 28595002]; GPX1 [PMID 8428933, 15184668, 28595002]; GPX2 [PMID 8428933, 28595002]; GSTP1 [PMID 15231573, 28595002]; GSTZ1 [PMID 1846734, 28595002]; MPO [PMID 28595002, 34085520]; SOD1 [PMID 19243126, 28595002]; SOD2 [PMID 15964507, 16619034, 17895890, 18930813, 19265433, 21355852 and 3 more].
DCXR changes the state of AKT1 [PMID 28595002, 30296409]; ALB [PMID 23246481, 28595002]; AMY1A [PMID 28595002, 32714076]; APP [PMID 22906069, 25211009, 28595002]; AS3MT [PMID 27721063, 28595002]; ATM [PMID 28595002, 30296409]; ATP7A [PMID 21242307, 28595002]; ATP7B [PMID 21242307, 28595002]; BECN1 [PMID 20525898, 28595002]; BID [PMID 15799720, 16157298, 16647178, 21431366, 28595002]; BRD4 [PMID 24759736, 28595002]; CASP3 [PMID 9989825, 10936186, 12672908, 14505808, 14753751, 15242773 and 34 more]; CASP7 [PMID 28595002, 34077701]; CASP9 [PMID 12626342, 15876423, 20878536, 25005833, 25108166, 28595002 and 3 more]; CAV1 [PMID 21705337, 25512378, 28595002]; CAVIN1 [PMID 21705337, 28595002]; CCL2 [PMID 18303122, 19158351, 26766292, 28595002, 33491125]; CCL21 [PMID 28595002, 33491125]; CCL25 [PMID 28595002, 33491125]; CCL26 [PMID 28595002, 33491125]; CCL5 [PMID 21963154, 28595002]; CD59 [PMID 12361925, 17045307, 28595002]; CDH1 [PMID 18791180, 28595002]; CDH5 [PMID 24211779, 28595002]; CDKN1A [PMID 28595002, 29486183].
DCXR changes the state of CEBPB [PMID 9378980, 28595002]; CLU [PMID 21242307, 28595002]; CTNNB1 [PMID 24211779, 28595002]; CXCL1 [PMID 28595002, 33491125]; CXCL5 [PMID 28595002, 33491125]; CXCL6 [PMID 28595002, 33491125]; CXCL8 [PMID 8969274, 15337792, 19706323, 20302854, 20457211, 24759736 and 3 more]; CYCS [PMID 20525898, 28595002]; DKK4 [PMID 28595002, 33491125]; EDN1 [PMID 14623829, 20021702, 28595002]; EIF4E [PMID 9545260, 28595002]; EIF4EBP1 [PMID 9545260, 28595002]; FGF2 [PMID 8849686, 28595002]; FGFR1 [PMID 8849686, 28595002]; FN1 [PMID 15086456, 28595002]; HMGB1 [PMID 17513788, 28595002]; HMOX1 [PMID 21552291, 28595002]; HPRT1 [PMID 7508562, 22539617, 28595002]; HSPA1A [PMID 17513788, 28595002]; ICAM1 [PMID 28214884, 28595002]; IKBKG [PMID 28595002, 30296409]; IL18 [PMID 18951874, 28595002]; IL1B [PMID 28595002, 29274434]; IL1R1 [PMID 16354686, 28595002]; IL22 [PMID 28595002, 33491125].
DCXR changes the state of IL6 [PMID 9378980, 10022265, 19457452, 19706323, 24759736, 26372664 and 4 more]; IL6ST [PMID 28595002, 33491125]; KEAP1 [PMID 25742418, 28595002]; LHB [PMID 28595002, 33491125]; MAP2K7 [PMID 28595002, 28939911]; MAP3K5 [PMID 28595002, 28939911]; MDM2 [PMID 21552291, 28595002]; MIF [PMID 28595002, 33491125]; MMP2 [PMID 15531749, 28595002]; MMP9 [PMID 15531749, 28595002]; MTOR [PMID 28595002, 30296409]; MYD88 [PMID 16354686, 28595002]; NFE2L2 [PMID 24866057, 28595002, 29486183]; NFKB1 [PMID 9378980, 9973483, 10022265, 11961005, 28595002]; NFKBIA [PMID 21347231, 28595002]; NOS3 [PMID 19105596, 28595002]; NOTCH1 [PMID 25108166, 28595002]; PARP1 [PMID 14505808, 15228596, 15876423, 18977016, 19557877, 19815691 and 12 more]; PIK3C3 [PMID 20525898, 28595002]; PTK2 [PMID 11181820, 11329530, 12177198, 12472888, 12642403, 14505808 and 49 more]; RELA [PMID 9378980, 9973483, 10022265, 11961005, 24759736, 28595002]; SELE [PMID 28214884, 28595002]; SERPINE1 [PMID 11681624, 28595002]; SIRT1 [PMID 25512378, 28595002]; SOD1 [PMID 15096637, 15620721, 28595002, 31162603].
DCXR changes the state of SP1 [PMID 19105596, 28595002]; SPP1 [PMID 28595002, 33491125]; SREBF2 [PMID 18032389, 28595002]; TGFB1 [PMID 19268487, 28595002]; TNF [PMID 7539275, 11726202, 19926933, 23691207, 26766292, 28595002 and 1 more]; TNFRSF1A [PMID 15550384, 28595002, 33491125]; TNFSF13B [PMID 28595002, 33491125]; TP53 [PMID 15242773, 21552291, 28595002]; TRAF6 [PMID 16354686, 28595002]; VCAM1 [PMID 28214884, 28595002]; VDAC1 [PMID 20937774, 28343033, 28595002]; VDAC2 [PMID 28595002, 29229420]; VEGFA [PMID 19910455, 28595002]; XBP1 [PMID 23885834, 28595002].
DCXR controls consumption of 1,2-naphthoquinone [PMID 28595002]; 1,4-naphthoquinone [PMID 28595002]; 9,10-phenanthroquinone [PMID 28595002]; butane-2,3-dione [PMID 28595002]; menadione [PMID 28595002]; xylulose [PMID 28595002].
DCXR controls production of Acetoin [PMID 28595002]; hydrogen peroxide [PMID 28595002]; hydroxyl [PMID 28595002]; superoxide [PMID 28595002]; xylitol [PMID 4392213, 6821187, 8722620, 11882650, 15103634, 22042873 and 1 more].
DCXR has its expression controlled by FGF2 [PMID 37664457]; INS [PMID 28628672]; NOG [PMID 27188386]; TGFB1 [PMID 30165855]; TP53 [PMID 15016801].
DCXR is affected by 1,2-naphthoquinone [PMID 28595002]; 1,4-naphthoquinone [PMID 28595002]; 17beta-estradiol [PMID 19167446, 30165855]; 2,4,6-tribromophenol [PMID 31675489]; 2,4-dibromophenyl 2,4,6-tribromophenyl ether [PMID 31675489]; 2-amino-14,16-dimethyloctadecan-3-ol [PMID 32044396]; 2-methylcholine [PMID 21179406]; 3,3',5,5'-tetrabromobisphenol A [PMID 31675489]; 3-isobutyl-1-methyl-7H-xanthine [PMID 28628672]; 5-aza-2'-deoxycytidine [PMID 23300844]; 5-fluorouracil; 9,10-phenanthroquinone [PMID 28595002]; Bisphenol B [PMID 34186270]; Licochalcone B [PMID 33647349]; N-methyl-4-phenylpyridinium [PMID 24806433]; O-methyleugenol [PMID 32234424]; Resveratrol [PMID 23557933]; Rosiglitazone [PMID 25572481]; Selenium [PMID 19244175]; T-2 toxin [PMID 31863870]; aflatoxin B1 [PMID 20106945, 22100608]; all-trans-retinoic acid [PMID 23724009, 33167477]; beauvericin [PMID 32407736]; benzo[a]pyrene [PMID 20106945, 32234424]; bisphenol A [PMID 31675489, 37567409].
DCXR is affected by bisphenol F [PMID 28628672, 34186270]; butane-2,3-dione [PMID 28595002]; butyric acid [PMID 28595002]; cisplatin [PMID 23300844, 27392435]; cobalt dichloride [PMID 19320972]; copper(II) sulfate [PMID 19549813]; cyclosporin A [PMID 20106945, 25562108]; dexamethasone [PMID 25047013, 28628672]; diazinon [PMID 22964155]; disulfiram; diuron [PMID 35967413]; dorsomorphin [PMID 27188386]; doxorubicin [PMID 29803840]; enniatin [PMID 32407736]; entinostat [PMID 26272509, 27188386]; ethanol [PMID 28986285]; formaldehyde [PMID 23649840]; genistein [PMID 18847459]; hexanoic acid [PMID 28595002]; indometacin [PMID 28628672]; isotretinoin [PMID 20436886]; ivermectin [PMID 32959892]; menadione [PMID 28595002]; nickel atom [PMID 25583101]; paracetamol [PMID 22230336, 33387578].
DCXR is affected by perfluorononanoic acid [PMID 32588087]; perfluorooctanoic acid [PMID 26879310]; piroxicam [PMID 21858171]; rotenone [PMID 29955902]; sodium dodecyl sulfate [PMID 31734321]; temozolomide [PMID 31758290]; valproic acid [PMID 21427059, 23179753, 24383497, 25979313, 26272509, 27188386 and 1 more].